Erdr1x (MGI:MGI:2384747)
Organism: Mus musculus
Type: Gene Ontology causal activity model

Annotated activities:
- Erdr1x has no recorded molecular function [no data found: GO_REF:0000015]
- Erdr1x acts causally upstream of or within negative regulation of cell migration [direct assay: PMID 21697887]
- Erdr1x acts causally upstream of or within somatic stem cell population maintenance (acts on population of hematopoietic stem cell) [direct assay: PMID 19379700]
- Erdr1x acts causally upstream of or within negative regulation of cell population proliferation [direct assay: PMID 21697887]
Other statements:
- Erdr1x has no recorded location [no data found: GO_REF:0000015]